TPP regulon
Shewanella amazonensis SB2B, RegPrecise 3

Biological process: Thiamine biosynthesis
Effector: Thiamine pyrophosphate
Regulator family: RF00059
Regulog: TPP - Shewanellaceae
Regulator type: RNA regulatory element
Size: 10 genes in 2 operons
Method: comparative genomics reconstruction; positions are relative to the first gene's start codon

Regulated operons:
Operon omp_thi-ykoF-pnuT-thiK
  Element: GCGGCGCCAAGGGGT... at -158 (score 69)
  omp_thi (Sama_1451): predicted thiamin-specific outer membrane transporter, TonB-dependent
  ykoF (Sama_1452): Thiamin/hydroxymethyl pyrimidine-binding YkoF, putative
  pnuT (Sama_1453): Predicted thiamin transporter PnuT
  thiK (Sama_1454): predicted thiamine kinase, aminoglycoside phosphotransferase family
Operon thiC-thiDE-thiF-thiS-thiG-thiH
  Element: CCAGCACTTGTCGGA... at -253 (score 71)
  thiC (Sama_1860): Phosphomethylpyrimidine synthase
  thiDE (Sama_1859): Phosphomethylpyrimidine kinase (EC 2.7.4.7) / Thiamin-phosphate pyrophosphorylase (EC 2.5.1.3)
  thiF (Sama_1858): Sulfur carrier protein adenylyltransferase ThiF
  thiS (Sama_1857): Sulfur carrier protein ThiS
  thiG (Sama_1856): Thiazole synthase
  thiH (Sama_1855): 2-iminoacetate synthase (EC 1.3.99.n2)
